Reaction: 1,2-Diacyl-sn-glycerol(16:0/20:5(5Z,8Z,11Z,14Z,17Z)) + Phosphatidylethanolamine(20:5(5Z,8Z,11Z,14Z,17Z)/20:5(5Z,8Z,11Z,14Z,17Z)) = 1-20:5(5Z,8Z,11Z,14Z,17Z)-2-lysophosphatidylethanolamine + Triacylglycerol (16:0/20:5(5Z,8Z,11Z,14Z,17Z)/20:5(5Z,8Z,11Z,14Z,17Z))
Not balanced or not checked.
Compounds:
- 1,2-Diacyl-sn-glycerol(16:0/20:5(5Z,8Z,11Z,14Z,17Z)) (MNXM1091517; biggM:12dgr160205n3)
- Phosphatidylethanolamine(20:5(5Z,8Z,11Z,14Z,17Z)/20:5(5Z,8Z,11Z,14Z,17Z)) (MNXM1093898; biggM:pe205n3)
- 1-20:5(5Z,8Z,11Z,14Z,17Z)-2-lysophosphatidylethanolamine (MNXM1091657; biggM:1agpe205)
- Triacylglycerol (16:0/20:5(5Z,8Z,11Z,14Z,17Z)/20:5(5Z,8Z,11Z,14Z,17Z)) (MNXM1094184; biggM:tag160205n3205n3)

The same reaction in each source database:
- BiGG: 1-20:5(5Z,8Z,11Z,14Z,17Z)-2-lysophosphatidylethanolamine + Triacylglycerol (16:0/20:5(5Z,8Z,11Z,14Z,17Z)/20:5(5Z,8Z,11Z,14Z,17Z)) = 1,2-Diacyl-sn-glycerol(16:0/20:5(5Z,8Z,11Z,14Z,17Z)) + Phosphatidylethanolamine(20:5(5Z,8Z,11Z,14Z,17Z)/20:5(5Z,8Z,11Z,14Z,17Z))

Names: Phospholipid: diacylglycerol acyltransferase (16:0/20:5(5Z,8Z,11Z,14Z,17Z)/20:5(5Z,8Z,11Z,14Z,17Z))

Source identifiers: BiGG PLDAGAT_PALM_EPA_EPA_PE_14_c
MetaNetX MNXR161928
